superpathway of aromatic amino acid biosynthesis
Organism: Saccharomyces cerevisiae S288C
Type: Gene Ontology causal activity model
Gene products: ARO1, ARO2, ARO3, ARO4, ARO7, ARO8, ARO9, CPX-1850, PHA2, TRP1, TRP3, TRP4, TRP5, TYR1

Activities:
1. 3-deoxy-7-phosphoheptulonate synthase activity, enabled by ARO3 [GO_REF:0000123]
   water + D-erythrose 4-phosphate(2-) + phosphonatoenolpyruvate => hydrogenphosphate + 7-phospho-2-dehydro-3-deoxy-D-arabino-heptonate [GO_REF:0000123]
   occurs in: cytosol [GO_REF:0000123]
   part of: aromatic amino acid biosynthetic process [GO_REF:0000123]
2. 3-deoxy-7-phosphoheptulonate synthase activity, enabled by ARO4 [GO_REF:0000123]
   water + D-erythrose 4-phosphate(2-) + phosphonatoenolpyruvate => 7-phospho-2-dehydro-3-deoxy-D-arabino-heptonate + hydrogenphosphate [GO_REF:0000123]
   occurs in: cytosol [GO_REF:0000123]
   part of: aromatic amino acid biosynthetic process [GO_REF:0000123]
3. 3-dehydroquinate synthase activity, enabled by ARO1 [GO_REF:0000123]
   7-phospho-2-dehydro-3-deoxy-D-arabino-heptonate => 3-dehydroquinate + hydrogenphosphate [GO_REF:0000123]
   occurs in: cytosol [GO_REF:0000123]
   part of: aromatic amino acid biosynthetic process [GO_REF:0000123]
4. 3-dehydroquinate dehydratase activity, enabled by ARO1 [GO_REF:0000123]
   3-dehydroquinate => water + 3-dehydroshikimate [GO_REF:0000123]
   occurs in: cytosol [GO_REF:0000123]
   part of: aromatic amino acid biosynthetic process [GO_REF:0000123]
5. shikimate 3-dehydrogenase (NADP+) activity, enabled by ARO1 [GO_REF:0000123]
   hydron + 3-dehydroshikimate + NADPH(4-) => shikimate + NADP(3-) [GO_REF:0000123]
   occurs in: cytosol [GO_REF:0000123]
   part of: aromatic amino acid biosynthetic process [GO_REF:0000123]
6. shikimate kinase activity, enabled by ARO1 [GO_REF:0000123]
   ATP(4-) + shikimate => 3-phosphonatoshikimate(3-) + hydron + ADP(3-) [GO_REF:0000123]
   occurs in: cytosol [GO_REF:0000123]
   part of: aromatic amino acid biosynthetic process [GO_REF:0000123]
7. 3-phosphoshikimate 1-carboxyvinyltransferase activity, enabled by ARO1 [GO_REF:0000123]
   3-phosphonatoshikimate(3-) + phosphonatoenolpyruvate => hydrogenphosphate + 5-O-(1-carboxylatovinyl)-3-phosphonatoshikimate [GO_REF:0000123]
   occurs in: cytosol [GO_REF:0000123]
   part of: aromatic amino acid biosynthetic process [GO_REF:0000123]
8. chorismate synthase activity, enabled by ARO2 [GO_REF:0000123]
   5-O-(1-carboxylatovinyl)-3-phosphonatoshikimate => chorismate(2-) + hydrogenphosphate [GO_REF:0000123]
   occurs in: cytosol [GO_REF:0000123]
   part of: aromatic amino acid biosynthetic process [GO_REF:0000123]
9. chorismate mutase activity, enabled by ARO7 [GO_REF:0000123]
   chorismate(2-) => (1s,4s)-prephenate(2-) [GO_REF:0000123]
   occurs in: cytosol [GO_REF:0000123]
   part of: aromatic amino acid biosynthetic process [GO_REF:0000123]
10. prephenate dehydratase activity, enabled by PHA2 [GO_REF:0000123]
   hydron + (1s,4s)-prephenate(2-) => water + carbon dioxide + keto-phenylpyruvate [GO_REF:0000123]
   occurs in: cytosol [GO_REF:0000123]
   part of: aromatic amino acid biosynthetic process [GO_REF:0000123]
11. aromatic-amino-acid:2-oxoglutarate transaminase activity, enabled by ARO9 [GO_REF:0000123]
   keto-phenylpyruvate + L-alanine zwitterion => pyruvate + L-phenylalanine zwitterion [GO_REF:0000123]
   occurs in: cytosol [GO_REF:0000123]
   part of: aromatic amino acid biosynthetic process [GO_REF:0000123]
12. prephenate dehydrogenase (NADP+) activity, enabled by TYR1 [GO_REF:0000123]
   (1s,4s)-prephenate(2-) + NADP(3-) => carbon dioxide + NADPH(4-) + 3-(4-hydroxyphenyl)pyruvate [GO_REF:0000123]
   occurs in: cytosol [GO_REF:0000123]
   part of: aromatic amino acid biosynthetic process [GO_REF:0000123]
13. aromatic-amino-acid:2-oxoglutarate transaminase activity, enabled by ARO9 [GO_REF:0000123]
   L-alanine zwitterion + 3-(4-hydroxyphenyl)pyruvate => pyruvate + L-tyrosine zwitterion [GO_REF:0000123]
   occurs in: cytosol [GO_REF:0000123]
   part of: aromatic amino acid biosynthetic process [GO_REF:0000123]
14. anthranilate synthase activity, enabled by CPX-1850 [GO_REF:0000123]
   chorismate(2-) + L-glutamine zwitterion => pyruvate + hydron + anthranilate + L-glutamate(1-) [GO_REF:0000123]
   occurs in: cytosol [GO_REF:0000123]
   part of: aromatic amino acid biosynthetic process [GO_REF:0000123]
15. aromatic-amino-acid:2-oxoglutarate transaminase activity, enabled by ARO8 [GO_REF:0000123]
   L-glutamate(1-) + 3-(4-hydroxyphenyl)pyruvate => 2-oxoglutarate(2-) + L-tyrosine zwitterion [GO_REF:0000123]
   occurs in: cytosol [GO_REF:0000123]
   part of: aromatic amino acid biosynthetic process [GO_REF:0000123]
16. aromatic-amino-acid:2-oxoglutarate transaminase activity, enabled by ARO8 [GO_REF:0000123]
   keto-phenylpyruvate + L-glutamate(1-) => 2-oxoglutarate(2-) + L-phenylalanine zwitterion [GO_REF:0000123]
   occurs in: cytosol [GO_REF:0000123]
   part of: aromatic amino acid biosynthetic process [GO_REF:0000123]
17. anthranilate phosphoribosyltransferase activity, enabled by TRP4 [GO_REF:0000123]
   anthranilate + 5-O-phosphonato-alpha-D-ribofuranosyl diphosphate(5-) => N-(5-phosphonato-beta-D-ribosyl)anthranilate + diphosphoric acid [GO_REF:0000123]
   occurs in: cytosol [GO_REF:0000123]
   part of: aromatic amino acid biosynthetic process [GO_REF:0000123]
18. phosphoribosylanthranilate isomerase activity, enabled by TRP1 [GO_REF:0000123]
   N-(5-phosphonato-beta-D-ribosyl)anthranilate => 1-(2-carboxylatophenylamino)-1-deoxy-D-ribulose 5-phosphate(3-) [GO_REF:0000123]
   occurs in: cytosol [GO_REF:0000123]
   part of: aromatic amino acid biosynthetic process [GO_REF:0000123]
19. indole-3-glycerol-phosphate synthase activity, enabled by TRP3 [GO_REF:0000123]
   hydron + 1-(2-carboxylatophenylamino)-1-deoxy-D-ribulose 5-phosphate(3-) => water + carbon dioxide + (1S,2R)-1-C-(indol-3-yl)glycerol 3-phosphate(2-) [GO_REF:0000123]
   occurs in: cytosol [GO_REF:0000123]
   part of: aromatic amino acid biosynthetic process [GO_REF:0000123]
20. tryptophan synthase activity, enabled by TRP5 [GO_REF:0000123]
   L-serine zwitterion + (1S,2R)-1-C-(indol-3-yl)glycerol 3-phosphate(2-) => water + L-tryptophan zwitterion + D-glyceraldehyde 3-phosphate(2-) [GO_REF:0000123]
   occurs in: cytosol [GO_REF:0000123]
   part of: aromatic amino acid biosynthetic process [GO_REF:0000123]